# alditol:NADP+ 1-oxidoreductase
KEGG reaction R02820

Equation:
Alditol + NADP+ <=> Aldose + NADPH + H+

Compounds:
- NADPH (C00005, C21H30N7O17P3)
- NADP+ (C00006, C21H29N7O17P3)
- H+ (C00080, H)
- Alditol (C00717, C2H5O2R)
- Aldose (C01370, C2H3O2R)

Substrate-product pairs:
- NADPH / NADP+ (RC00001)
- Alditol / Aldose (RC00099)

Enzymes:
- aldose reductase (EC 1.1.1.21)

Comment:
- general reaction (see R01041, R01095, R01431, R01759 and R01787)
- NAD+ (see R02819)

Cross-references:
- RHEA: 12792
